Chorismate biosynthesis in Uncinocarpus reesii (strain UAMH 1704) (Gymnoascus siglerae)

Class: Metabolic intermediate biosynthesis

Sub-pathway: chorismate from D-erythrose 4-phosphate and phosphoenolpyruvate
Step 2 of 7: Pentafunctional AROM polypeptide, gene UREG_07217, UniProt C4JYG6, EC 4.2.3.4, 2.5.1.19, 2.7.1.71, 4.2.1.10, 1.1.1.25
  7-phospho-2-dehydro-3-deoxy-D-arabino-heptonate = 3-dehydroquinate + phosphate [RHEA:21968]
  3-dehydroquinate = 3-dehydroshikimate + H2O [RHEA:21096]
  shikimate + NADP(+) = 3-dehydroshikimate + NADPH + H(+) [RHEA:17737]
  shikimate + ATP = 3-phosphoshikimate + ADP + H(+) [RHEA:13121]
  3-phosphoshikimate + phosphoenolpyruvate = 5-O-(1-carboxyvinyl)-3-phosphoshikimate + phosphate [RHEA:21256]
  Cofactors: Zn(2+)
  Location: Cytoplasm
  Evidence for the pathway: by sequence model
Step 3 of 7: Pentafunctional AROM polypeptide, gene UREG_07217, UniProt C4JYG6, EC 4.2.3.4, 2.5.1.19, 2.7.1.71, 4.2.1.10, 1.1.1.25
  7-phospho-2-dehydro-3-deoxy-D-arabino-heptonate = 3-dehydroquinate + phosphate [RHEA:21968]
  3-dehydroquinate = 3-dehydroshikimate + H2O [RHEA:21096]
  shikimate + NADP(+) = 3-dehydroshikimate + NADPH + H(+) [RHEA:17737]
  shikimate + ATP = 3-phosphoshikimate + ADP + H(+) [RHEA:13121]
  3-phosphoshikimate + phosphoenolpyruvate = 5-O-(1-carboxyvinyl)-3-phosphoshikimate + phosphate [RHEA:21256]
  Cofactors: Zn(2+)
  Location: Cytoplasm
  Evidence for the pathway: by sequence model
Step 4 of 7: Pentafunctional AROM polypeptide, gene UREG_07217, UniProt C4JYG6, EC 4.2.3.4, 2.5.1.19, 2.7.1.71, 4.2.1.10, 1.1.1.25
  7-phospho-2-dehydro-3-deoxy-D-arabino-heptonate = 3-dehydroquinate + phosphate [RHEA:21968]
  3-dehydroquinate = 3-dehydroshikimate + H2O [RHEA:21096]
  shikimate + NADP(+) = 3-dehydroshikimate + NADPH + H(+) [RHEA:17737]
  shikimate + ATP = 3-phosphoshikimate + ADP + H(+) [RHEA:13121]
  3-phosphoshikimate + phosphoenolpyruvate = 5-O-(1-carboxyvinyl)-3-phosphoshikimate + phosphate [RHEA:21256]
  Cofactors: Zn(2+)
  Location: Cytoplasm
  Function: The AROM polypeptide catalyzes 5 consecutive enzymatic reactions in prechorismate polyaromatic amino acid biosynthesis.
  Evidence for the pathway: by sequence model
Step 5 of 7: Pentafunctional AROM polypeptide, gene UREG_07217, UniProt C4JYG6, EC 4.2.3.4, 2.5.1.19, 2.7.1.71, 4.2.1.10, 1.1.1.25
  7-phospho-2-dehydro-3-deoxy-D-arabino-heptonate = 3-dehydroquinate + phosphate [RHEA:21968]
  3-dehydroquinate = 3-dehydroshikimate + H2O [RHEA:21096]
  shikimate + NADP(+) = 3-dehydroshikimate + NADPH + H(+) [RHEA:17737]
  shikimate + ATP = 3-phosphoshikimate + ADP + H(+) [RHEA:13121]
  3-phosphoshikimate + phosphoenolpyruvate = 5-O-(1-carboxyvinyl)-3-phosphoshikimate + phosphate [RHEA:21256]
  Cofactors: Zn(2+)
  Location: Cytoplasm
  Function: The AROM polypeptide catalyzes 5 consecutive enzymatic reactions in prechorismate polyaromatic amino acid biosynthesis.
  Evidence for the pathway: by sequence model
Step 6 of 7: Pentafunctional AROM polypeptide, gene UREG_07217, UniProt C4JYG6, EC 4.2.3.4, 2.5.1.19, 2.7.1.71, 4.2.1.10, 1.1.1.25
  7-phospho-2-dehydro-3-deoxy-D-arabino-heptonate = 3-dehydroquinate + phosphate [RHEA:21968]
  3-dehydroquinate = 3-dehydroshikimate + H2O [RHEA:21096]
  shikimate + NADP(+) = 3-dehydroshikimate + NADPH + H(+) [RHEA:17737]
  shikimate + ATP = 3-phosphoshikimate + ADP + H(+) [RHEA:13121]
  3-phosphoshikimate + phosphoenolpyruvate = 5-O-(1-carboxyvinyl)-3-phosphoshikimate + phosphate [RHEA:21256]
  Cofactors: Zn(2+)
  Location: Cytoplasm
  Function: The AROM polypeptide catalyzes 5 consecutive enzymatic reactions in prechorismate polyaromatic amino acid biosynthesis.
  Evidence for the pathway: by sequence model
